Gtf2f1 (MGI:MGI:1923848)
GO-CAM causal activity model. Organism: Mus musculus.

Annotated activities:
- Gtf2f1 acts causally upstream of or within positive regulation of transcription by RNA polymerase II [direct assay: PMID 9265625]
- Gtf2f1 has protein binding; input Msx2 [physical interaction: PMID 9265625]